Organism: Mus musculus
Source: CORUM 5.0

Subunits:
Frs2
Grb2
Sos1

Complex: Frs2-Grb2-Sos1 complex